Reaction: H2O + Dabcyl-KTSAVLQSGFRKME-Edans <-> Dabcyl-KTSAVLQ + SGFRKME-Edans (SABIO-RK) (part 1 of 3)

Coxsackievirus B3: picornain 3C (EC 3.4.22.28), P03313. Source: Structural basis of inhibition specificities of 3C and 3C-like proteases by zinc-coordinating and peptidomimetic compounds (PMID 19144641).
  - Dabcyl-KTSAVLQSGFRKME-Edans + H2O => Dabcyl-KTSAVLQ + SGFRKME-Edans; rate law Michaelis-Menten; recombinant; pH 6.5, 25 °C; Km(Dabcyl-KTSAVLQSGFRKME-Edans) 9.2e-06 ± 1.7e-06 M, kcat 0.0062 s^-1, concentration(unknown compound) 5e-07 M, concentration(Dabcyl-KTSAVLQSGFRKME-Edans) 0 to 5e-05 M
  - H2O + Dabcyl-KTSAVLQSGFRKME-Edans => SGFRKME-Edans + Dabcyl-KTSAVLQ; inhibited by Ethyl (E,4S)-4-[[(2S)-4-methyl-2-[[(2S)-3-[(2-methylpropan-2-yl)oxy]-2-(phenylmethoxycarbonylamino)butanoyl]amino]pentanoyl]amino]-5-[(3S)-2-oxopyrrolidin-3-yl]pent-2-enoate; rate law Inhibition; recombinant; pH 6.5, 25 °C; concentration(unknown compound) 5e-07 M, concentration(Dabcyl-KTSAVLQSGFRKME-Edans) 1e-05 M, Ki(Ethyl (E,4S)-4-[[(2S)-4-methyl-2-[[(2S)-3-[(2-methylpropan-2-yl)oxy]-2-(phenylmethoxycarbonylamino)butanoyl]amino]pentanoyl]amino]-5-[(3S)-2-oxopyrrolidin-3-yl]pent-2-enoate) 1.5e-06 M
  - Dabcyl-KTSAVLQSGFRKME-Edans + H2O => Dabcyl-KTSAVLQ + SGFRKME-Edans; inhibited by Benzyl N-[(1S)-1-[(2,2-dimethylpropanoylamino)methyl]-2-[[(1S)-3-methyl-1-[[(E,1S)-4-oxo-1-[(2-oxopyrrolidin-3-yl)methyl]pent-2-enyl]carbamoyl]butyl]amino]-2-oxo-ethyl]carbamate; rate law Inhibition; recombinant; pH 6.5, 25 °C; concentration(unknown compound) 5e-07 M, Ki(Benzyl N-[(1S)-1-[(2,2-dimethylpropanoylamino)methyl]-2-[[(1S)-3-methyl-1-[[(E,1S)-4-oxo-1-[(2-oxopyrrolidin-3-yl)methyl]pent-2-enyl]carbamoyl]butyl]amino]-2-oxo-ethyl]carbamate) 8e-07 M, concentration(Dabcyl-KTSAVLQSGFRKME-Edans) 1e-05 M
  - Dabcyl-KTSAVLQSGFRKME-Edans + H2O => Dabcyl-KTSAVLQ + SGFRKME-Edans; inhibited by Benzyl N-[(2S)-1-[[(2S)-3-cyclohexyl-1-oxo-1-[[(2S)-1-oxo-3-(2-oxopyrrolidin-3-yl)propan-2-yl]amino]propan-2-yl]amino]-3-[(2-methylpropan-2-yl)oxy]-1-oxobutan-2-yl]carbamate; rate law Inhibition; recombinant; pH 6.5, 25 °C; concentration(Dabcyl-KTSAVLQSGFRKME-Edans) 1e-05 M, Ki(Benzyl N-[(2S)-1-[[(2S)-3-cyclohexyl-1-oxo-1-[[(2S)-1-oxo-3-(2-oxopyrrolidin-3-yl)propan-2-yl]amino]propan-2-yl]amino]-3-[(2-methylpropan-2-yl)oxy]-1-oxobutan-2-yl]carbamate) 2.5e-06 M, concentration(unknown compound) 5e-07 M
  - Dabcyl-KTSAVLQSGFRKME-Edans + H2O => Dabcyl-KTSAVLQ + SGFRKME-Edans; inhibited by Benzyl N-[(1S)-2-tert-butoxy-1-[[(1S)-1-[[(E,1S)-4-cyclopropyl-4-oxo-1-[(2-oxopyrrolidin-3-yl)methyl]but-2-enyl]carbamoyl]-3-methyl-butyl]carbamoyl]propyl]carbamate; rate law Inhibition; recombinant; pH 6.5, 25 °C; Ki(Benzyl N-[(1S)-2-tert-butoxy-1-[[(1S)-1-[[(E,1S)-4-cyclopropyl-4-oxo-1-[(2-oxopyrrolidin-3-yl)methyl]but-2-enyl]carbamoyl]-3-methyl-butyl]carbamoyl]propyl]carbamate) 4e-07 M, concentration(unknown compound) 5e-07 M, concentration(Dabcyl-KTSAVLQSGFRKME-Edans) 1e-05 M
  - Dabcyl-KTSAVLQSGFRKME-Edans + H2O => Dabcyl-KTSAVLQ + SGFRKME-Edans; inhibited by Zinc N-ethyl-N-phenyldithiocarbamate; rate law Competitive inhibition; recombinant; pH 6.5, 25 °C; concentration(Dabcyl-KTSAVLQSGFRKME-Edans) 5e-06 to 4e-05 M, Ki(Zinc N-ethyl-N-phenyldithiocarbamate) 4.4e-06 ± 7e-07 M, concentration(unknown compound) 5e-07 M, concentration(Zinc N-ethyl-N-phenyldithiocarbamate) 2.5e-06 to 5e-06 M
Human coronavirus NL63: Cysteine endopeptidases (EC 3.4.22), 1a (P0C6U6), rep (P0C6X5). Source: α-Ketoamides as Broad- Spectrum Inhibitors of Coronavirus and Enterovirus Replication: Structure-Based Design, Synthesis, and Activity Assessment (PMID 32045235).
  - Dabcyl-KTSAVLQSGFRKME-Edans + H2O => SGFRKME-Edans + Dabcyl-KTSAVLQ; inhibited by (S)-N-((S)-4-(Benzylamino)-3,4-dioxo-1-((S)-2-oxopyrrolidin-3-yl)butan-2-yl)-2-cinnamamidopent-4-ynamide
  - Dabcyl-KTSAVLQSGFRKME-Edans + H2O => Dabcyl-KTSAVLQ + SGFRKME-Edans; inhibited by (S)-N-Benzyl-3-((S)-2-cinnamamido-2-cyclopropylacetamido)-2-oxo-4-((S)-2-oxopyrrolidin-3-yl)butanamide
  - H2O + Dabcyl-KTSAVLQSGFRKME-Edans => Dabcyl-KTSAVLQ + SGFRKME-Edans; inhibited by (3S)-N-Benzyl-3-[[(2S)-3-cyclohexyl-2-[[(E)-3-phenylprop-2-enoyl]amino]propanoyl]amino]-2-oxo-4-[(3S)-2-oxopyrrolidin-3-yl]butanamide
  - Dabcyl-KTSAVLQSGFRKME-Edans + H2O => Dabcyl-KTSAVLQ + SGFRKME-Edans; inhibited by (S)-N-Benzyl-3-((S)-2-cinnamamido-3-cyclopropylpropanamido)-2-oxo-4-((S)-2-oxopyrrolidin-3-yl)butanamide
  - H2O + Dabcyl-KTSAVLQSGFRKME-Edans => Dabcyl-KTSAVLQ + SGFRKME-Edans; inhibited by (S)-N-Benzyl-3-((S)-2-cinnamamido-3-cyclopentylpropanamido)-2-oxo-4-((S)-2-oxopyrrolidin-3-yl)butanamide
Human coronavirus NL63: Cysteine endopeptidases (EC 3.4.22), rep (P0C6X5), 1a (P0C6U6). Source: α-Ketoamides as Broad- Spectrum Inhibitors of Coronavirus and Enterovirus Replication: Structure-Based Design, Synthesis, and Activity Assessment (PMID 32045235).
  - Dabcyl-KTSAVLQSGFRKME-Edans + H2O => Dabcyl-KTSAVLQ + SGFRKME-Edans; inhibited by (S)-N-((S)-4-(Benzylamino)-3,4-dioxo-1-((S)-2-oxopyrrolidin-3-yl)butan-2-yl)-2-cinnamamido-4-methylpentanamide
  - Dabcyl-KTSAVLQSGFRKME-Edans + H2O => Dabcyl-KTSAVLQ + SGFRKME-Edans; inhibited by (S)-N-Benzyl-3-((S)-2-cinnamamido-3-cyclobutylpropanamido)-2-oxo-4-((S)-2-oxopyrrolidin-3-yl)butanamide
SARS coronavirus: picornain 3C (EC 3.4.22.28), 1a (P0C6U8), rep (P0C6X7). Source: Structural basis of inhibition specificities of 3C and 3C-like proteases by zinc-coordinating and peptidomimetic compounds (PMID 19144641).
  - Dabcyl-KTSAVLQSGFRKME-Edans + H2O => SGFRKME-Edans + Dabcyl-KTSAVLQ; inhibited by Benzyl N-[(1S)-1-[(2,2-dimethylpropanoylamino)methyl]-2-[[(1S)-3-methyl-1-[[(E,1S)-4-oxo-1-[(2-oxopyrrolidin-3-yl)methyl]pent-2-enyl]carbamoyl]butyl]amino]-2-oxo-ethyl]carbamate; rate law Inhibition; recombinant; pH 6.5, 25 °C; concentration(Dabcyl-KTSAVLQSGFRKME-Edans) 1e-05 M, Ki(Benzyl N-[(1S)-1-[(2,2-dimethylpropanoylamino)methyl]-2-[[(1S)-3-methyl-1-[[(E,1S)-4-oxo-1-[(2-oxopyrrolidin-3-yl)methyl]pent-2-enyl]carbamoyl]butyl]amino]-2-oxo-ethyl]carbamate) 3.8e-08 M, concentration(unknown compound) 5e-07 M
  - Dabcyl-KTSAVLQSGFRKME-Edans + H2O => Dabcyl-KTSAVLQ + SGFRKME-Edans; inhibited by Benzyl N-[(1S)-2-tert-butoxy-1-[[(1S)-1-[[(E,1S)-4-cyclopropyl-4-oxo-1-[(2-oxopyrrolidin-3-yl)methyl]but-2-enyl]carbamoyl]-3-methyl-butyl]carbamoyl]propyl]carbamate; rate law Inhibition; recombinant; pH 6.5, 25 °C; Ki(Benzyl N-[(1S)-2-tert-butoxy-1-[[(1S)-1-[[(E,1S)-4-cyclopropyl-4-oxo-1-[(2-oxopyrrolidin-3-yl)methyl]but-2-enyl]carbamoyl]-3-methyl-butyl]carbamoyl]propyl]carbamate) 9.9e-08 M, concentration(Dabcyl-KTSAVLQSGFRKME-Edans) 1e-05 M, concentration(unknown compound) 5e-07 M
SARS coronavirus: SARS coronavirus main proteinase (EC 3.4.22.69), 1a (P0C6U8), rep (P0C6X7). Source: Stable benzotriazole esters as mechanism-based inactivators of the severe acute respiratory syndrome 3CL protease (PMID 16638531).
  - Dabcyl-KTSAVLQSGFRKME-Edans + H2O => Dabcyl-KTSAVLQ + SGFRKME-Edans; inhibited by 4-Methylamino-benzoic acid benzotriazol-1-yl ester; rate law Irreversible inactivation; recombinant; pH 7, 25 °C; Ki(4-Methylamino-benzoic acid benzotriazol-1-yl ester) 1.21e-08 M, concentration(Dabcyl-KTSAVLQSGFRKME-Edans) 6e-06 M, concentration(4-Methylamino-benzoic acid benzotriazol-1-yl ester) 2e-08 to 2e-07 M, kinact/Ki(4-Methylamino-benzoic acid benzotriazol-1-yl ester) 0.0744 M^-1 s^-1, concentration(unknown compound) 1.5e-08 M, kinact 0.0009 s^-1
  - H2O + Dabcyl-KTSAVLQSGFRKME-Edans => SGFRKME-Edans + Dabcyl-KTSAVLQ; inhibited by 4-Diethylamino-benzoic acid benzotriazol-1-yl ester; rate law Irreversible inactivation; recombinant; pH 7, 25 °C; kinact 0.0008 s^-1, concentration(unknown compound) 1.5e-08 M, Ki(4-Diethylamino-benzoic acid benzotriazol-1-yl ester) 1.11e-08 M, concentration(4-Diethylamino-benzoic acid benzotriazol-1-yl ester) 2e-08 to 2e-07 M, concentration(Dabcyl-KTSAVLQSGFRKME-Edans) 6e-06 M, kinact/Ki(4-Diethylamino-benzoic acid benzotriazol-1-yl ester) 0.0721 M^-1 s^-1
  - Dabcyl-KTSAVLQSGFRKME-Edans + H2O => SGFRKME-Edans + Dabcyl-KTSAVLQ; inhibited by 1H-Benzoimidazole-5-carboxylic acid benzotriazol-1-yl ester; rate law Irreversible inactivation; recombinant; pH 7, 25 °C; Ki(1H-Benzoimidazole-5-carboxylic acid benzotriazol-1-yl ester) 2.29e-08 M, kinact 0.0011 s^-1, concentration(1H-Benzoimidazole-5-carboxylic acid benzotriazol-1-yl ester) 2e-08 to 2e-07 M, concentration(Dabcyl-KTSAVLQSGFRKME-Edans) 6e-06 M, kinact/Ki(1H-Benzoimidazole-5-carboxylic acid benzotriazol-1-yl ester) 0.048 M^-1 s^-1, concentration(unknown compound) 1.5e-08 M
  - H2O + Dabcyl-KTSAVLQSGFRKME-Edans => SGFRKME-Edans + Dabcyl-KTSAVLQ; inhibited by 1H-Indole-5-carboxylic acid benzotriazol-1-yl ester; rate law Irreversible inactivation; recombinant; pH 7, 25 °C; concentration(unknown compound) 1.5e-08 M, concentration(1H-Indole-5-carboxylic acid benzotriazol-1-yl ester) 2e-08 to 2e-07 M, Ki(1H-Indole-5-carboxylic acid benzotriazol-1-yl ester) 7.5e-09 M, kinact/Ki(1H-Indole-5-carboxylic acid benzotriazol-1-yl ester) 0.1467 M^-1 s^-1, concentration(Dabcyl-KTSAVLQSGFRKME-Edans) 6e-06 M, kinact 0.0011 s^-1
  - H2O + Dabcyl-KTSAVLQSGFRKME-Edans => SGFRKME-Edans + Dabcyl-KTSAVLQ; inhibited by Benzotriazol-1-yl 5-fluoro-1H-indole-2-carboxylate; rate law Irreversible inactivation; recombinant; pH 7, 25 °C; kinact 0.0012 s^-1, concentration(Benzotriazol-1-yl 5-fluoro-1H-indole-2-carboxylate) 2e-08 to 2e-07 M, concentration(Dabcyl-KTSAVLQSGFRKME-Edans) 6e-06 M, concentration(unknown compound) 1.5e-08 M, kinact/Ki(Benzotriazol-1-yl 5-fluoro-1H-indole-2-carboxylate) 0.0869 M^-1 s^-1, Ki(Benzotriazol-1-yl 5-fluoro-1H-indole-2-carboxylate) 1.38e-08 M
  - Dabcyl-KTSAVLQSGFRKME-Edans + H2O => SGFRKME-Edans + Dabcyl-KTSAVLQ; inhibited by 2-(Benzotriazol-1-yl)-1-[4-(diethylamino)phenyl]ethanone; rate law Competitive inhibition; recombinant; pH 7, 25 °C; concentration(unknown compound) 1.5e-08 M, Ki(2-(Benzotriazol-1-yl)-1-[4-(diethylamino)phenyl]ethanone) 1e-06 M, concentration(Dabcyl-KTSAVLQSGFRKME-Edans) 6e-06 M
  - H2O + Dabcyl-KTSAVLQSGFRKME-Edans => Dabcyl-KTSAVLQ + SGFRKME-Edans; inhibited by 2-(Benzotriazol-1-yl)-1-(4-dimethylaminophenyl)ethanone; rate law Competitive inhibition; recombinant; pH 7, 25 °C; Ki(2-(Benzotriazol-1-yl)-1-(4-dimethylaminophenyl)ethanone) 6.7e-06 M, concentration(Dabcyl-KTSAVLQSGFRKME-Edans) 6e-06 M, concentration(unknown compound) 1.5e-08 M
SARS coronavirus: SARS coronavirus main proteinase (EC 3.4.22.69), 1a (P0C6U8), rep (P0C6X7). Source: Long-range cooperative interactions modulate dimerization in SARS 3CLpro (PMID 17154528).
  - H2O + Dabcyl-KTSAVLQSGFRKME-Edans => SGFRKME-Edans + Dabcyl-KTSAVLQ
  values for wildtype 3CLpro (aa 3241-3546), pH 7.4, 25.0 °C: Km(Dabcyl-KTSAVLQSGFRKME-Edans) 5.642e-05 M, kcat(Dabcyl-KTSAVLQSGFRKME-Edans) 0.643 s^-1, kcat/Km(Dabcyl-KTSAVLQSGFRKME-Edans) 1.14e+04 M^-1 s^-1
  values for mutant 3CLpro S139A (aa 3241-3546), pH 7.4, 25.0 °C: Km(Dabcyl-KTSAVLQSGFRKME-Edans) 6.135e-05 M, kcat(Dabcyl-KTSAVLQSGFRKME-Edans) 0.615 s^-1, kcat/Km(Dabcyl-KTSAVLQSGFRKME-Edans) 1.002e+04 M^-1 s^-1
  values for mutant 3CLpro S144A (aa 3241-3546), pH 7.4, 25.0 °C: Km(Dabcyl-KTSAVLQSGFRKME-Edans) 6.021e-05 M, kcat(Dabcyl-KTSAVLQSGFRKME-Edans) 0.344 s^-1, kcat/Km(Dabcyl-KTSAVLQSGFRKME-Edans) 5710 M^-1 s^-1
  values for mutant 3CLpro S147A (aa 3241-3546), pH 7.4, 25.0 °C: Km(Dabcyl-KTSAVLQSGFRKME-Edans) 5.287e-05 M, kcat(Dabcyl-KTSAVLQSGFRKME-Edans) 0.004 s^-1, kcat/Km(Dabcyl-KTSAVLQSGFRKME-Edans) 75 M^-1 s^-1
SARS coronavirus: SARS coronavirus main proteinase (EC 3.4.22.69), 1a (P0C6U8), rep (P0C6X7). Source: Specific plant terpenoids and lignoids possess potent antiviral activities against severe acute respiratory syndrome coronavirus (PMID 17663539).
  - Dabcyl-KTSAVLQSGFRKME-Edans + H2O => SGFRKME-Edans + Dabcyl-KTSAVLQ; inhibited by Betulinic acid; rate law Competitive inhibition; recombinant; pH 7, 25 °C; Ki(Betulinic acid) 8.2e-06 ± 7e-07 M, concentration(Dabcyl-KTSAVLQSGFRKME-Edans) 8e-06 to 8e-05 M, concentration(unknown compound) 5e-08 M, concentration(Betulinic acid) 0 to 5e-05 M
  - Dabcyl-KTSAVLQSGFRKME-Edans + H2O => Dabcyl-KTSAVLQ + SGFRKME-Edans; inhibited by Savinin; rate law Competitive inhibition; recombinant; pH 7, 25 °C; Ki(Savinin) 9.1e-06 ± 2.4e-06 M, concentration(unknown compound) 5e-08 M, concentration(Savinin) 0 to 5e-05 M, concentration(Dabcyl-KTSAVLQSGFRKME-Edans) 8e-06 to 8e-05 M
  - Dabcyl-KTSAVLQSGFRKME-Edans + H2O => SGFRKME-Edans + Dabcyl-KTSAVLQ; inhibited by Betulinic acid
  - H2O + Dabcyl-KTSAVLQSGFRKME-Edans => Dabcyl-KTSAVLQ + SGFRKME-Edans; inhibited by Savinin
  - H2O + Dabcyl-KTSAVLQSGFRKME-Edans => SGFRKME-Edans + Dabcyl-KTSAVLQ; inhibited by Curcumin
SARS coronavirus: SARS coronavirus main proteinase (EC 3.4.22.69), 1a (P0C6U8), rep (P0C6X7). Source: Development of broad-spectrum halomethyl ketone inhibitors against coronavirus main protease 3CL(pro) (PMID 18611220).
  - Dabcyl-KTSAVLQSGFRKME-Edans + H2O => Dabcyl-KTSAVLQ + SGFRKME-Edans; inhibited by Benzyl [(2S)-4-chloro-1-(4-fluorophenyl)-3-oxobutan-2-yl]carbamate; rate law Inhibition; recombinant; pH 7.4, 25 °C; rate const. 0.018 ± 0.007 s^-1, concentration(unknown compound) 2.5e-07 M, concentration(Benzyl [(2S)-4-chloro-1-(4-fluorophenyl)-3-oxobutan-2-yl]carbamate) 0 to 0.0015 M, concentration(Dabcyl-KTSAVLQSGFRKME-Edans) 5e-06 to 2e-05 M, Ki(Benzyl [(2S)-4-chloro-1-(4-fluorophenyl)-3-oxobutan-2-yl]carbamate) 3.8e-07 ± 3.1e-08 M
  - Dabcyl-KTSAVLQSGFRKME-Edans + H2O => Dabcyl-KTSAVLQ + SGFRKME-Edans; inhibited by tert-Butyl (3S)-5-bromo-4-oxo-3-(phenylmethoxycarbonylamino)pentanoate; rate law Inhibition; recombinant; pH 7.4, 25 °C; Ki(tert-Butyl (3S)-5-bromo-4-oxo-3-(phenylmethoxycarbonylamino)pentanoate) 4e-07 ± 7.1e-08 M, concentration(unknown compound) 2.5e-07 M, concentration(tert-Butyl (3S)-5-bromo-4-oxo-3-(phenylmethoxycarbonylamino)pentanoate) 0 to 0.0015 M, concentration(Dabcyl-KTSAVLQSGFRKME-Edans) 5e-06 to 2e-05 M
  - H2O + Dabcyl-KTSAVLQSGFRKME-Edans => SGFRKME-Edans + Dabcyl-KTSAVLQ; inhibited by Benzyl ((2S)-1-((4-fluoro-3-oxobutan-2-yl)amino)-1-oxo-3-phenylpropan-2-yl)carbamate; rate law Inhibition; recombinant; pH 7.4, 25 °C; concentration(Dabcyl-KTSAVLQSGFRKME-Edans) 5e-06 to 2e-05 M, Ki(Benzyl ((2S)-1-((4-fluoro-3-oxobutan-2-yl)amino)-1-oxo-3-phenylpropan-2-yl)carbamate) 2.57e-05 ± 4.6e-06 M, concentration(Benzyl ((2S)-1-((4-fluoro-3-oxobutan-2-yl)amino)-1-oxo-3-phenylpropan-2-yl)carbamate) 0 to 0.0015 M, concentration(unknown compound) 2.5e-07 M
  - Dabcyl-KTSAVLQSGFRKME-Edans + H2O => SGFRKME-Edans + Dabcyl-KTSAVLQ; inhibited by Nalpha-[(Benzyloxy)carbonyl]-N-[(2S)-4-fluoro-3-oxo-2-butanyl]-L-phenylalaninamide; rate law Inhibition; recombinant; pH 7.4, 25 °C; concentration(Nalpha-[(Benzyloxy)carbonyl]-N-[(2S)-4-fluoro-3-oxo-2-butanyl]-L-phenylalaninamide) 0 to 0.0015 M, concentration(Dabcyl-KTSAVLQSGFRKME-Edans) 5e-06 to 2e-05 M, concentration(unknown compound) 2.5e-07 M, Ki(Nalpha-[(Benzyloxy)carbonyl]-N-[(2S)-4-fluoro-3-oxo-2-butanyl]-L-phenylalaninamide) 6.4e-05 ± 1.15e-05 M
  - Dabcyl-KTSAVLQSGFRKME-Edans + H2O => Dabcyl-KTSAVLQ + SGFRKME-Edans; inhibited by N-[(Benzyloxy)carbonyl]-L-valyl-N-[(3S)-5-carboxy-1,1,1-trifluoro-2-oxo-3-pentanyl]-L-leucinamide; rate law Inhibition; recombinant; pH 7.4, 25 °C; concentration(unknown compound) 2.5e-07 M, concentration(N-[(Benzyloxy)carbonyl]-L-valyl-N-[(3S)-5-carboxy-1,1,1-trifluoro-2-oxo-3-pentanyl]-L-leucinamide) 0 to 0.0015 M, concentration(Dabcyl-KTSAVLQSGFRKME-Edans) 5e-06 to 2e-05 M, Ki(N-[(Benzyloxy)carbonyl]-L-valyl-N-[(3S)-5-carboxy-1,1,1-trifluoro-2-oxo-3-pentanyl]-L-leucinamide) 0.000116 ± 1.3e-05 M
  - Dabcyl-KTSAVLQSGFRKME-Edans + H2O => SGFRKME-Edans + Dabcyl-KTSAVLQ; inhibited by N-[(Benzyloxy)carbonyl]alanylvalyl-N-(6-amino-1,1,1-trifluoro-2,6-dioxo-3-hexanyl)leucinamide; rate law Inhibition; recombinant; pH 7.4, 25 °C; concentration(unknown compound) 2.5e-07 M, concentration(Dabcyl-KTSAVLQSGFRKME-Edans) 5e-06 to 2e-05 M, Ki(N-[(Benzyloxy)carbonyl]alanylvalyl-N-(6-amino-1,1,1-trifluoro-2,6-dioxo-3-hexanyl)leucinamide) 0.0001345 ± 3.2e-05 M, concentration(N-[(Benzyloxy)carbonyl]alanylvalyl-N-(6-amino-1,1,1-trifluoro-2,6-dioxo-3-hexanyl)leucinamide) 0 to 0.0015 M
  - H2O + Dabcyl-KTSAVLQSGFRKME-Edans => SGFRKME-Edans + Dabcyl-KTSAVLQ; inhibited by tert-Butyl ((2S,3S)-4-chloro-3-hydroxy-1-phenylbutan-2-yl)carbamate; rate law Inhibition; recombinant; pH 7.4, 25 °C; Ki(tert-Butyl ((2S,3S)-4-chloro-3-hydroxy-1-phenylbutan-2-yl)carbamate) 0.000128 ± 4.4e-05 M, concentration(tert-Butyl ((2S,3S)-4-chloro-3-hydroxy-1-phenylbutan-2-yl)carbamate) 0 to 0.0015 M, concentration(unknown compound) 2.5e-07 M, concentration(Dabcyl-KTSAVLQSGFRKME-Edans) 5e-06 to 2e-05 M
  - H2O + Dabcyl-KTSAVLQSGFRKME-Edans => SGFRKME-Edans + Dabcyl-KTSAVLQ; inhibited by Acetyl-Tyr-Val-Ala-Asp-chloromethylketone; rate law Inhibition; recombinant; pH 7.4, 25 °C; concentration(unknown compound) 2.5e-07 M, concentration(Dabcyl-KTSAVLQSGFRKME-Edans) 5e-06 to 2e-05 M, Ki(Acetyl-Tyr-Val-Ala-Asp-chloromethylketone) 0.000389 ± 9.7e-05 M, concentration(Acetyl-Tyr-Val-Ala-Asp-chloromethylketone) 0 to 0.0015 M
  - H2O + Dabcyl-KTSAVLQSGFRKME-Edans => SGFRKME-Edans + Dabcyl-KTSAVLQ; inhibited by Methyl 2-(2-(3-(2,2,2-trifluoroacetyl)-3a,7a-dihydro-1H-indol-1-yl)acetamido)benzoate; rate law Inhibition; recombinant; pH 7.4, 25 °C; concentration(Methyl 2-(2-(3-(2,2,2-trifluoroacetyl)-3a,7a-dihydro-1H-indol-1-yl)acetamido)benzoate) 0 to 0.0015 M, concentration(unknown compound) 2.5e-07 M, Ki(Methyl 2-(2-(3-(2,2,2-trifluoroacetyl)-3a,7a-dihydro-1H-indol-1-yl)acetamido)benzoate) 2.7e-05 ± 2e-06 M, concentration(Dabcyl-KTSAVLQSGFRKME-Edans) 5e-06 to 2e-05 M
  - Dabcyl-KTSAVLQSGFRKME-Edans + H2O => Dabcyl-KTSAVLQ + SGFRKME-Edans; inhibited by 2-Bromo-N-[2-[(2-bromobutanoylamino)carbamoyl]phenyl]butanamide; rate law Inhibition; recombinant; pH 7.4, 25 °C; concentration(2-Bromo-N-[2-[(2-bromobutanoylamino)carbamoyl]phenyl]butanamide) 0 to 0.0015 M, Ki(2-Bromo-N-[2-[(2-bromobutanoylamino)carbamoyl]phenyl]butanamide) 2.3e-05 ± 4e-06 M, concentration(unknown compound) 2.5e-07 M, concentration(Dabcyl-KTSAVLQSGFRKME-Edans) 5e-06 to 2e-05 M
  - H2O + Dabcyl-KTSAVLQSGFRKME-Edans => Dabcyl-KTSAVLQ + SGFRKME-Edans; inhibited by Ethyl 4-methyl-2-[(4,4,4-trifluoro-3-oxobutanoyl)amino]thiophene-3-carboxylate; rate law Inhibition; recombinant; pH 7.4, 25 °C; concentration(unknown compound) 2.5e-07 M, concentration(Dabcyl-KTSAVLQSGFRKME-Edans) 5e-06 to 2e-05 M, Ki(Ethyl 4-methyl-2-[(4,4,4-trifluoro-3-oxobutanoyl)amino]thiophene-3-carboxylate) 3.45e-05 ± 9e-06 M, concentration(Ethyl 4-methyl-2-[(4,4,4-trifluoro-3-oxobutanoyl)amino]thiophene-3-carboxylate) 0 to 0.0015 M
SARS coronavirus: SARS coronavirus main proteinase (EC 3.4.22.69), 1a (P0C6U8), rep (P0C6X7). Source: New developments for the design, synthesis and biological evaluation of potent SARS- CoV 3CL(pro) inhibitors (PMID 19362479).
  - Dabcyl-KTSAVLQSGFRKME-Edans + H2O => SGFRKME-Edans + Dabcyl-KTSAVLQ; inhibited by Benzyl N-[(2S)-1-[[(2S)-1-[[(3S)-6-[benzyl(methyl)amino]-1,1,1-trifluoro-2,6-dioxohexan-3-yl]amino]-4-methyl-1-oxopentan-2-yl]amino]-3-methyl-1-oxobutan-2-yl]carbamate; rate law Inhibition; recombinant; pH 7.4, 25 °C; Ki(Benzyl N-[(2S)-1-[[(2S)-1-[[(3S)-6-[benzyl(methyl)amino]-1,1,1-trifluoro-2,6-dioxohexan-3-yl]amino]-4-methyl-1-oxopentan-2-yl]amino]-3-methyl-1-oxobutan-2-yl]carbamate) 3.41e-05 ± 4.1e-06 M
  - Dabcyl-KTSAVLQSGFRKME-Edans + H2O => Dabcyl-KTSAVLQ + SGFRKME-Edans; inhibited by Benzyl N-[(2S)-3-methyl-1-[[(2S)-4-methyl-1-[[(2S)-5-morpholin-4-yl-1,5-dioxo-1-(1,3-thiazol-2-yl)pentan-2-yl]amino]-1-oxopentan-2-yl]amino]-1-oxobutan-2-yl]carbamate; rate law Inhibition; recombinant; pH 7.4, 25 °C; Ki(Benzyl N-[(2S)-3-methyl-1-[[(2S)-4-methyl-1-[[(2S)-5-morpholin-4-yl-1,5-dioxo-1-(1,3-thiazol-2-yl)pentan-2-yl]amino]-1-oxopentan-2-yl]amino]-1-oxobutan-2-yl]carbamate) 0.000478 ± 0.000193 M
  - H2O + Dabcyl-KTSAVLQSGFRKME-Edans => Dabcyl-KTSAVLQ + SGFRKME-Edans; inhibited by Benzyl N-[(2S)-1-[[(2S)-1-[[(2S)-5-(diethylamino)-1,5-dioxo-1-(1,3-thiazol-2-yl)pentan-2-yl]amino]-4-methyl-1-oxopentan-2-yl]amino]-3-methyl-1-oxobutan-2-yl]carbamate; rate law Inhibition; recombinant; pH 7.4, 25 °C; Ki(Benzyl N-[(2S)-1-[[(2S)-1-[[(2S)-5-(diethylamino)-1,5-dioxo-1-(1,3-thiazol-2-yl)pentan-2-yl]amino]-4-methyl-1-oxopentan-2-yl]amino]-3-methyl-1-oxobutan-2-yl]carbamate) 0.000112 ± 3.4e-05 M
  - Dabcyl-KTSAVLQSGFRKME-Edans + H2O => SGFRKME-Edans + Dabcyl-KTSAVLQ; inhibited by Benzyl N-[(2S)-1-[[(2S)-1-[[(2S)-1,5-dioxo-1,5-bis(1,3-thiazol-2-yl)pentan-2-yl]amino]-4-methyl-1-oxopentan-2-yl]amino]-3-methyl-1-oxobutan-2-yl]carbamate; rate law Inhibition; recombinant; pH 7.4, 25 °C; Ki(Benzyl N-[(2S)-1-[[(2S)-1-[[(2S)-1,5-dioxo-1,5-bis(1,3-thiazol-2-yl)pentan-2-yl]amino]-4-methyl-1-oxopentan-2-yl]amino]-3-methyl-1-oxobutan-2-yl]carbamate) 4.52e-05 ± 7.8e-06 M
  - H2O + Dabcyl-KTSAVLQSGFRKME-Edans => SGFRKME-Edans + Dabcyl-KTSAVLQ; inhibited by Benzyl N-[(2S)-1-[[(2S)-1-(1,3-benzothiazol-2-yl)-5-(diethylamino)-1,5-dioxopentan-2-yl]amino]-3-methyl-1-oxobutan-2-yl]carbamate; rate law Inhibition; recombinant; pH 7.4, 25 °C; Ki(Benzyl N-[(2S)-1-[[(2S)-1-(1,3-benzothiazol-2-yl)-5-(diethylamino)-1,5-dioxopentan-2-yl]amino]-3-methyl-1-oxobutan-2-yl]carbamate) 0.000159 ± 2.5e-05 M
SARS coronavirus: SARS coronavirus main proteinase (EC 3.4.22.69), 1a (P0C6U8), rep (P0C6X7). Source: Mutation of Asn28 disrupts the dimerization and enzymatic activity of SARS 3CL(pro) (PMID 20420403).
  - H2O + Dabcyl-KTSAVLQSGFRKME-Edans => Dabcyl-KTSAVLQ + SGFRKME-Edans
  values for mutant 3CLpro N28A (aa 3241-3546), pH 7.4, 25.0 °C: Km(Dabcyl-KTSAVLQSGFRKME-Edans) 6.783e-05 M, kcat(Dabcyl-KTSAVLQSGFRKME-Edans) 0.012 s^-1, kcat/Km(Dabcyl-KTSAVLQSGFRKME-Edans) 176 M^-1 s^-1
SARS coronavirus: SARS coronavirus main proteinase (EC 3.4.22.69), 1a (P0C6U8), rep (P0C6X7). Source: Peptide aldehyde inhibitors challenge the substrate specificity of the SARS- coronavirus main protease (PMID 21854807).
  - Dabcyl-KTSAVLQSGFRKME-Edans + H2O => Dabcyl-KTSAVLQ + SGFRKME-Edans; rate law Michaelis-Menten; recombinant; pH 7.3; Km(Dabcyl-KTSAVLQSGFRKME-Edans) 2.45e-05 M, concentration(unknown compound) 5e-07 M, kcat/Km(Dabcyl-KTSAVLQSGFRKME-Edans) 4.482e+04 M^-1 s^-1, concentration(Dabcyl-KTSAVLQSGFRKME-Edans) 1e-05 to 5e-05 M
  - Dabcyl-KTSAVLQSGFRKME-Edans + H2O => Dabcyl-KTSAVLQ + SGFRKME-Edans; inhibited by Ac-ESTLQ-H; rate law Tight-binding inhibition; recombinant; pH 7.3, 22 °C; Ki(Ac-ESTLQ-H) 8.27e-06 ± 1.52e-06 M
  - Dabcyl-KTSAVLQSGFRKME-Edans + H2O => SGFRKME-Edans + Dabcyl-KTSAVLQ; inhibited by Ac-NSFSQ-H; rate law Tight-binding inhibition; recombinant; pH 7.3, 22 °C; Ki(Ac-NSFSQ-H) 7.273e-05 ± 3.6e-06 M
SARS coronavirus: SARS coronavirus main proteinase (EC 3.4.22.69), 1a (P0C6U8), rep (P0C6X7). Source: Design, synthesis, and biological evaluation of novel dipeptide-type SARS-CoV 3CL protease inhibitors: structure-activity relationship study (PMID 23747811).
  - Dabcyl-KTSAVLQSGFRKME-Edans + H2O => SGFRKME-Edans + Dabcyl-KTSAVLQ; inhibited by (S)-N-((S)-1-(Benzo[d]thiazol-2-yl)-1-oxo-3-((S)-2-oxopyrrolidin-3-yl)propan-2-yl)-4-methyl-2-(3-methylbutanamido)pentanamide; rate law Inhibition; recombinant; pH 7.4, 25 °C; Ki((S)-N-((S)-1-(Benzo[d]thiazol-2-yl)-1-oxo-3-((S)-2-oxopyrrolidin-3-yl)propan-2-yl)-4-methyl-2-(3-methylbutanamido)pentanamide) 5.9e-06 M, concentration((S)-N-((S)-1-(Benzo[d]thiazol-2-yl)-1-oxo-3-((S)-2-oxopyrrolidin-3-yl)propan-2-yl)-4-methyl-2-(3-methylbutanamido)pentanamide) 0 to 0.0002 M, concentration(Dabcyl-KTSAVLQSGFRKME-Edans) 1e-05 M, concentration(unknown compound) 1e-07 M
  - H2O + Dabcyl-KTSAVLQSGFRKME-Edans => Dabcyl-KTSAVLQ + SGFRKME-Edans; inhibited by Benzyl ((S)-1-(((S)-1-(benzo[d]thiazol-2-yl)-1-oxo-3-((S)-2-oxopyrrolidin-3-yl)propan-2-yl)amino)-4-methyl-1-oxopentan-2-yl)carbamate; rate law Inhibition; recombinant; pH 7.4, 25 °C; concentration(Benzyl ((S)-1-(((S)-1-(benzo[d]thiazol-2-yl)-1-oxo-3-((S)-2-oxopyrrolidin-3-yl)propan-2-yl)amino)-4-methyl-1-oxopentan-2-yl)carbamate) 0 to 0.0002 M, concentration(Dabcyl-KTSAVLQSGFRKME-Edans) 1e-05 M, concentration(unknown compound) 1e-07 M, Ki(Benzyl ((S)-1-(((S)-1-(benzo[d]thiazol-2-yl)-1-oxo-3-((S)-2-oxopyrrolidin-3-yl)propan-2-yl)amino)-4-methyl-1-oxopentan-2-yl)carbamate) 4.6e-07 M
  - Dabcyl-KTSAVLQSGFRKME-Edans + H2O => Dabcyl-KTSAVLQ + SGFRKME-Edans; inhibited by Benzyl ((2S,3R)-1-(((S)-1-(benzo[d]thiazol-2-yl)-1-oxo-3-((S)-2-oxopyrrolidin-3-yl)propan-2-yl)amino)-3-methyl-1-oxopentan-2-yl)carbamate; rate law Inhibition; recombinant; pH 7.4, 25 °C; concentration(Dabcyl-KTSAVLQSGFRKME-Edans) 1e-05 M, Ki(Benzyl ((2S,3R)-1-(((S)-1-(benzo[d]thiazol-2-yl)-1-oxo-3-((S)-2-oxopyrrolidin-3-yl)propan-2-yl)amino)-3-methyl-1-oxopentan-2-yl)carbamate) 2.9e-05 M, concentration(Benzyl ((2S,3R)-1-(((S)-1-(benzo[d]thiazol-2-yl)-1-oxo-3-((S)-2-oxopyrrolidin-3-yl)propan-2-yl)amino)-3-methyl-1-oxopentan-2-yl)carbamate) 0 to 0.0002 M, concentration(unknown compound) 1e-07 M
  - H2O + Dabcyl-KTSAVLQSGFRKME-Edans => Dabcyl-KTSAVLQ + SGFRKME-Edans; inhibited by Benzyl ((S)-1-(((S)-1-(benzo[d]thiazol-2-yl)-1-oxo-3-((S)-2-oxopyrrolidin-3-yl)propan-2-yl)amino)-4-(methylthio)-1-oxobutan-2-yl)carbamate; rate law Inhibition; recombinant; pH 7.4, 25 °C; concentration(unknown compound) 1e-07 M, concentration(Dabcyl-KTSAVLQSGFRKME-Edans) 1e-05 M, Ki(Benzyl ((S)-1-(((S)-1-(benzo[d]thiazol-2-yl)-1-oxo-3-((S)-2-oxopyrrolidin-3-yl)propan-2-yl)amino)-4-(methylthio)-1-oxobutan-2-yl)carbamate) 9.4e-06 M, concentration(Benzyl ((S)-1-(((S)-1-(benzo[d]thiazol-2-yl)-1-oxo-3-((S)-2-oxopyrrolidin-3-yl)propan-2-yl)amino)-4-(methylthio)-1-oxobutan-2-yl)carbamate) 0 to 0.0002 M
  - H2O + Dabcyl-KTSAVLQSGFRKME-Edans => Dabcyl-KTSAVLQ + SGFRKME-Edans; inhibited by (S)-N-((S)-1-(Benzo[d]thiazol-2-yl)-1-oxo-3-((S)-2-oxopyrrolidin-3-yl)propan-2-yl)-4-methyl-2-(2-phenylacetamido)pentanamide; rate law Inhibition; recombinant; pH 7.4, 25 °C; concentration((S)-N-((S)-1-(Benzo[d]thiazol-2-yl)-1-oxo-3-((S)-2-oxopyrrolidin-3-yl)propan-2-yl)-4-methyl-2-(2-phenylacetamido)pentanamide) 0 to 0.0002 M, concentration(Dabcyl-KTSAVLQSGFRKME-Edans) 1e-05 M, concentration(unknown compound) 1e-07 M, Ki((S)-N-((S)-1-(Benzo[d]thiazol-2-yl)-1-oxo-3-((S)-2-oxopyrrolidin-3-yl)propan-2-yl)-4-methyl-2-(2-phenylacetamido)pentanamide) 3.2e-06 M
  - Dabcyl-KTSAVLQSGFRKME-Edans + H2O => Dabcyl-KTSAVLQ + SGFRKME-Edans; inhibited by (S)-N-((S)-1-(Benzo[d]thiazol-2-yl)-1-oxo-3-((S)-2-oxopyrrolidin-3-yl)propan-2-yl)-2-(2-(4-methoxyphenyl)acetamido)-4-methylpentanamide; rate law Inhibition; recombinant; pH 7.4, 25 °C; concentration(unknown compound) 1e-07 M, concentration((S)-N-((S)-1-(Benzo[d]thiazol-2-yl)-1-oxo-3-((S)-2-oxopyrrolidin-3-yl)propan-2-yl)-2-(2-(4-methoxyphenyl)acetamido)-4-methylpentanamide) 0 to 0.0002 M, concentration(Dabcyl-KTSAVLQSGFRKME-Edans) 1e-05 M, Ki((S)-N-((S)-1-(Benzo[d]thiazol-2-yl)-1-oxo-3-((S)-2-oxopyrrolidin-3-yl)propan-2-yl)-2-(2-(4-methoxyphenyl)acetamido)-4-methylpentanamide) 4.2e-07 M
  - Dabcyl-KTSAVLQSGFRKME-Edans + H2O => Dabcyl-KTSAVLQ + SGFRKME-Edans; inhibited by (S)-N-((S)-1-(Benzo[d]thiazol-2-yl)-1-oxo-3-((S)-2-oxopyrrolidin-3-yl)propan-2-yl)-2-(3-(4-methoxyphenyl)propanamido)-4-methylpentanamide; rate law Inhibition; recombinant; pH 7.4, 25 °C; concentration(Dabcyl-KTSAVLQSGFRKME-Edans) 1e-05 M, Ki((S)-N-((S)-1-(Benzo[d]thiazol-2-yl)-1-oxo-3-((S)-2-oxopyrrolidin-3-yl)propan-2-yl)-2-(3-(4-methoxyphenyl)propanamido)-4-methylpentanamide) 6.1e-07 M, concentration((S)-N-((S)-1-(Benzo[d]thiazol-2-yl)-1-oxo-3-((S)-2-oxopyrrolidin-3-yl)propan-2-yl)-2-(3-(4-methoxyphenyl)propanamido)-4-methylpentanamide) 0 to 0.0002 M, concentration(unknown compound) 1e-07 M
  - H2O + Dabcyl-KTSAVLQSGFRKME-Edans => Dabcyl-KTSAVLQ + SGFRKME-Edans; inhibited by (S)-N-((S)-1-(Benzo[d]thiazol-2-yl)-1-oxo-3-((S)-2-oxopyrrolidin-3-yl)propan-2-yl)-2-cinnamamido-4-methylpentanamide; rate law Inhibition; recombinant; pH 7.4, 25 °C; concentration(unknown compound) 1e-07 M, concentration((S)-N-((S)-1-(Benzo[d]thiazol-2-yl)-1-oxo-3-((S)-2-oxopyrrolidin-3-yl)propan-2-yl)-2-cinnamamido-4-methylpentanamide) 0 to 0.0002 M, concentration(Dabcyl-KTSAVLQSGFRKME-Edans) 1e-05 M, Ki((S)-N-((S)-1-(Benzo[d]thiazol-2-yl)-1-oxo-3-((S)-2-oxopyrrolidin-3-yl)propan-2-yl)-2-cinnamamido-4-methylpentanamide) 6.9e-07 M
  - Dabcyl-KTSAVLQSGFRKME-Edans + H2O => SGFRKME-Edans + Dabcyl-KTSAVLQ; inhibited by (S)-N-((S)-1-(Benzo[d]thiazol-2-yl)-1-oxo-3-((S)-2-oxopyrrolidin-3-yl)propan-2-yl)-2-((E)-3-(4-methoxyphenyl)acrylamido)-4-methylpentanamide; rate law Inhibition; recombinant; pH 7.4, 25 °C; concentration(Dabcyl-KTSAVLQSGFRKME-Edans) 1e-05 M, concentration((S)-N-((S)-1-(Benzo[d]thiazol-2-yl)-1-oxo-3-((S)-2-oxopyrrolidin-3-yl)propan-2-yl)-2-((E)-3-(4-methoxyphenyl)acrylamido)-4-methylpentanamide) 0 to 0.0002 M, concentration(unknown compound) 1e-07 M, Ki((S)-N-((S)-1-(Benzo[d]thiazol-2-yl)-1-oxo-3-((S)-2-oxopyrrolidin-3-yl)propan-2-yl)-2-((E)-3-(4-methoxyphenyl)acrylamido)-4-methylpentanamide) 7e-07 M
  - H2O + Dabcyl-KTSAVLQSGFRKME-Edans => SGFRKME-Edans + Dabcyl-KTSAVLQ; inhibited by (S)-N-((S)-1-(Benzo[d]thiazol-2-yl)-1-oxo-3-((S)-2-oxopyrrolidin-3-yl)propan-2-yl)-2-((E)-3-(3,4-dimethoxyphenyl)acrylamido)-4-methylpentanamide; rate law Inhibition; recombinant; pH 7.4, 25 °C; concentration(unknown compound) 1e-07 M, Ki((S)-N-((S)-1-(Benzo[d]thiazol-2-yl)-1-oxo-3-((S)-2-oxopyrrolidin-3-yl)propan-2-yl)-2-((E)-3-(3,4-dimethoxyphenyl)acrylamido)-4-methylpentanamide) 1.3e-06 M, concentration(Dabcyl-KTSAVLQSGFRKME-Edans) 1e-05 M, concentration((S)-N-((S)-1-(Benzo[d]thiazol-2-yl)-1-oxo-3-((S)-2-oxopyrrolidin-3-yl)propan-2-yl)-2-((E)-3-(3,4-dimethoxyphenyl)acrylamido)-4-methylpentanamide) 0 to 0.0002 M
  - H2O + Dabcyl-KTSAVLQSGFRKME-Edans => SGFRKME-Edans + Dabcyl-KTSAVLQ; inhibited by (S)-N-((S)-1-(Benzo[d]thiazol-2-yl)-1-oxo-3-((S)-2-oxopyrrolidin-3-yl)propan-2-yl)-2-(2-(4-hydroxyphenoxy)acetamido)-4-methylpentanamide; rate law Inhibition; recombinant; pH 7.4, 25 °C; concentration((S)-N-((S)-1-(Benzo[d]thiazol-2-yl)-1-oxo-3-((S)-2-oxopyrrolidin-3-yl)propan-2-yl)-2-(2-(4-hydroxyphenoxy)acetamido)-4-methylpentanamide) 0 to 0.0002 M, concentration(Dabcyl-KTSAVLQSGFRKME-Edans) 1e-05 M, Ki((S)-N-((S)-1-(Benzo[d]thiazol-2-yl)-1-oxo-3-((S)-2-oxopyrrolidin-3-yl)propan-2-yl)-2-(2-(4-hydroxyphenoxy)acetamido)-4-methylpentanamide) 8.4e-06 M, concentration(unknown compound) 1e-07 M
  - H2O + Dabcyl-KTSAVLQSGFRKME-Edans => SGFRKME-Edans + Dabcyl-KTSAVLQ; inhibited by (S)-N-((S)-1-(Benzo[d]thiazol-2-yl)-1-oxo-3-((S)-2-oxopyrrolidin-3-yl)propan-2-yl)-2-(2-(3-(dimethylamino)phenoxy)acetamido)-4-methylpentanamide; rate law Inhibition; recombinant; pH 7.4, 25 °C; concentration((S)-N-((S)-1-(Benzo[d]thiazol-2-yl)-1-oxo-3-((S)-2-oxopyrrolidin-3-yl)propan-2-yl)-2-(2-(3-(dimethylamino)phenoxy)acetamido)-4-methylpentanamide) 0 to 0.0002 M, concentration(unknown compound) 1e-07 M, concentration(Dabcyl-KTSAVLQSGFRKME-Edans) 1e-05 M, Ki((S)-N-((S)-1-(Benzo[d]thiazol-2-yl)-1-oxo-3-((S)-2-oxopyrrolidin-3-yl)propan-2-yl)-2-(2-(3-(dimethylamino)phenoxy)acetamido)-4-methylpentanamide) 8.4e-07 M
  - Dabcyl-KTSAVLQSGFRKME-Edans + H2O => Dabcyl-KTSAVLQ + SGFRKME-Edans; inhibited by (S)-N-((S)-1-(Benzo[d]thiazol-2-yl)-1-oxo-3-((S)-2-oxopyrrolidin-3-yl)propan-2-yl)-2-(2-((4-methoxyphenyl)amino)acetamido)-4-methylpentanamide; rate law Inhibition; recombinant; pH 7.4, 25 °C; Ki((S)-N-((S)-1-(Benzo[d]thiazol-2-yl)-1-oxo-3-((S)-2-oxopyrrolidin-3-yl)propan-2-yl)-2-(2-((4-methoxyphenyl)amino)acetamido)-4-methylpentanamide) 3.2e-06 M, concentration(Dabcyl-KTSAVLQSGFRKME-Edans) 1e-05 M, concentration(unknown compound) 1e-07 M, concentration((S)-N-((S)-1-(Benzo[d]thiazol-2-yl)-1-oxo-3-((S)-2-oxopyrrolidin-3-yl)propan-2-yl)-2-(2-((4-methoxyphenyl)amino)acetamido)-4-methylpentanamide) 0 to 0.0002 M
  - H2O + Dabcyl-KTSAVLQSGFRKME-Edans => Dabcyl-KTSAVLQ + SGFRKME-Edans; inhibited by (S)-N-((S)-1-(Benzo[d]thiazol-2-yl)-1-oxo-3-((S)-2-oxopyrrolidin-3-yl)propan-2-yl)-2-(2-((2-methoxyphenyl)amino)acetamido)-4-methylpentanamide; rate law Inhibition; recombinant; pH 7.4, 25 °C; concentration((S)-N-((S)-1-(Benzo[d]thiazol-2-yl)-1-oxo-3-((S)-2-oxopyrrolidin-3-yl)propan-2-yl)-2-(2-((2-methoxyphenyl)amino)acetamido)-4-methylpentanamide) 0 to 0.0002 M, concentration(unknown compound) 1e-07 M, concentration(Dabcyl-KTSAVLQSGFRKME-Edans) 1e-05 M, Ki((S)-N-((S)-1-(Benzo[d]thiazol-2-yl)-1-oxo-3-((S)-2-oxopyrrolidin-3-yl)propan-2-yl)-2-(2-((2-methoxyphenyl)amino)acetamido)-4-methylpentanamide) 3.3e-07 M
  - Dabcyl-KTSAVLQSGFRKME-Edans + H2O => Dabcyl-KTSAVLQ + SGFRKME-Edans; inhibited by Benzyl ((S)-1-(((S)-1-(5-(4-methoxyphenyl)thiazol-2-yl)-1-oxo-3-((S)-2-oxopyrrolidin-3-yl)propan-2-yl)amino)-4-methyl-1-oxopentan-2-yl)carbamate; rate law Inhibition; recombinant; pH 7.4, 25 °C; concentration(Benzyl ((S)-1-(((S)-1-(5-(4-methoxyphenyl)thiazol-2-yl)-1-oxo-3-((S)-2-oxopyrrolidin-3-yl)propan-2-yl)amino)-4-methyl-1-oxopentan-2-yl)carbamate) 0 to 0.0002 M, concentration(unknown compound) 1e-07 M, Ki(Benzyl ((S)-1-(((S)-1-(5-(4-methoxyphenyl)thiazol-2-yl)-1-oxo-3-((S)-2-oxopyrrolidin-3-yl)propan-2-yl)amino)-4-methyl-1-oxopentan-2-yl)carbamate) 5.2e-05 M, concentration(Dabcyl-KTSAVLQSGFRKME-Edans) 1e-05 M